NADP synthesis

Organism: Theileria parva Muguga
Source: Library of Apicomplexan Metabolic Pathways (LAMP)

Enzymes:
- NAD+ kinase; EC Number: 2.7.1.23; Gene id: TP01_1095

Nicotinic acid (anionic form: nicotinate) is also known as niacin or vitamin B3. Nicotinamide is the amide derivative of nicotinic acid. Nicotinate and nicotinamide are essential for organisms as the precursors for generation of coenzymes, NAD+ and NADP+, which are essential for redox reactions and carry electrons from one reaction to another. They therefore exist in oxidised (NAD(P)+) and reduced (NAD(P)H) forms. These coenzymes are crucial for many metabolic pathways including glycolysis, TCA cycle, pentose phosphate cycle, fatty acid biosynthesis and metabolism pathways and many others. The apicomplexans such as Plasmodium falciparum and Toxoplasma gondii cannot synthesise nicotinate and nicotinamide de novo, but, they can salvage it from host or extracellular medium. These organisms can incorporate salvaged vitamin B3 derivatives to synthesise NAD+ and NADP+. In contrast, Cryptosporidium and Piroplasma species do not possess the genes for the enzymes catalysing synthesis of NAD+ from nicotinate and nicotinamide. Piroplasma species possess NAD+ kinase suggesting that they salvage NAD+ from host and convert it to NADP+.
